MNXR173222: Acetyl-CoA:maltose O-acetyltransferase

Reaction: acetyl-CoA + alpha-maltose = CoA + Acetyl-maltose
Mass and charge balanced.
Compounds:
- acetyl-CoA (MNXM1104266; chebi:57288), C23H34N7O17P3S, charge -4, SMILES CC(=O)SCCNC(=O)CCNC(=O)[C@H](O)C(C)(C)COP(=O)([O-])OP(=O)([O-])OC[C@H]1O[C@@H](N2C=NC3=C2N=CN=C3N)[C@H](O)[C@@H]1OP(=O)([O-])[O-]
- alpha-maltose (MNXM1106002; chebi:18167), C12H22O11, charge 0, SMILES OC[C@H]1O[C@H](O[C@H]2[C@H](O)[C@@H](O)[C@@H](O)O[C@@H]2CO)[C@H](O)[C@@H](O)[C@@H]1O
- CoA (MNXM727276; chebi:57287), C21H32N7O16P3S, charge -4, SMILES CC(C)(COP(=O)([O-])OP(=O)([O-])OC[C@H]1O[C@@H](N2C=NC3=C2N=CN=C3N)[C@H](O)[C@@H]1OP(=O)([O-])[O-])[C@@H](O)C(=O)NCCC(=O)NCCS
- Acetyl-maltose (MNXM730608; keggC:C02130), C14H24O12, charge 0, SMILES CC(=O)OC[C@H]1O[C@H](O[C@H]2[C@H](O)[C@@H](O)C(O)O[C@@H]2CO)[C@H](O)[C@@H](O)[C@@H]1O
EC numbers: 2.3.1.79 (maltose O-acetyltransferase)

The same reaction in each source database:
- ModelSEED rxn15223 (Acetyl-CoA:maltose O-acetyltransferase; R01556): Acetyl-CoA + alpha-Maltose = CoA + Acetyl-maltose
